Regulated entity: RABEPK
Type: protein
Organism: Homo sapiens
Identifier: Q7Z6M1
Protein name: Rab9 effector protein with kelch motifs

Curated causal relations that act on it:
RAB9A (Ras-related protein Rab-9A) up-regulates the activity of RABEPK.
  Evidence (PMID 9230071): P40 is a very potent transport factor in that the pure, recombinant protein can stimulate, significantly, an in vitro transport assay that measures transport of mannose 6-phosphate receptors from endosomes to the trans-Golgi network. The functional importance of p40 is confirmed by the finding that anti-p40 antibodies inhibit in vitro transport. Finally, p40 shows synergy with Rab9 in terms of its ability to stimulate mannose 6-phosphate receptor transport. These data are consistent with a model in which p40 and Rab9 act together to drive the process of transport vesicle docking.